Ribose transport system permease protein rbsC (rbsC, PA1948)

Organism: Pseudomonas aeruginosa PAO1
Location: Cell inner membrane; Multi-pass membrane protein
General function: Involved in transporter activity
Specific function: Part of the binding-protein-dependent transport system for ribose. Probably responsible for the translocation of the substrate across the membrane